Anticancer Secondary Metabolites Produced by Fungi: Potential and Representative Compounds
Anticancer Secondary Metabolites Produced by Fungi: Potential and Representative Compounds. Carlos García-Estrada, et al. Int J Mol Sci. 2026 Jan;27(1). PMC12785832, F4

Representative DKP alkaloids biosynthetic pathway exemplified by fumitremorgin/verruculogen biosynthesis
